Published model iMP429_fixed: Membrane Lipid Metabolism
Organism: an organism that the file does not name
1 reaction and 4 genes.
The model file names no subsystems; reactions are grouped by the subsystem or pathway that their identifiers have in BiGG, VMH, KEGG or MetaCyc, so a group may be only a fragment of its pathway.

- Acetyl-CoA + ATP(4-) + Bicarbonate -> ADP + proton + Malonyl-CoA + hydrogenphosphate in the cytosol. acetyl CoA carboxylase (EC 6.4.1.2), encoded by stu0393 and stu0389 and stu0391 and stu0392.

Genes: stu0393, stu0389, stu0391, stu0392